2',3'-Cyclic UMP (cpd01572) in ModelSEED biochemistry

formula C9H10N2O8P, charge -1, mass 305.0; SMILES O=c1ccn([C@@H]2O[C@H](CO)[C@H]3OP(=O)([O-])O[C@H]32)c(=O)[nH]1; InChIKey HWDMHJDYMFRXOX-XVFCMESISA-M

Synonyms: 2',3'-cyclophospho-UMP; uridine 2',3'-phosphate; uridine 2'3'-cyclic monophosphate

KEGG C02355; MetaCyc CPD-3725; ChEBI 60873; BiGG 23cump

Formed in:
- 2',3'-Cyclic UMP [inside] <=> 2',3'-Cyclic UMP [outside] (rxn07928)
- H+ [outside] + 2',3'-Cyclic UMP [outside] <=> H+ [inside] + 2',3'-Cyclic UMP [inside] (rxn11402)
Consumed in:
- H2O + 2',3'-Cyclic UMP => H+ + 3'-UMP (rxn02522, EC 3.1.4.16)
- H2O + 2',3'-Cyclic UMP => H+ + Uridine 2'-phosphate (rxn17868, EC 3.1.4.37)